A drug

Properties
* Formula: C33H42F3N5O3
* Exact mass: 613.3240
* Mol weight: 613.71

Efficacy
* Melanocortin receptor antagonist

Targets
* MC2R

Pathways of the targets
* Hormone signaling (hsa04081)
* Aldosterone synthesis and secretion (hsa04925)
* Cortisol synthesis and secretion (hsa04927)

This drug is Atumelnant (USAN/INN).
KEGG drug D13102

Classification
* Target-based classification of drugs > G Protein-coupled receptors > Rhodopsin family > Melanocortin > MC2R

Comment
* Treatment of diseases of the adrenocorticotropic hormone
* Chemical structure group: DG03340

Cross-references
* CAS: 2392970-97-5
* PubChem: 508750772
